Automatic matches of the figure's words to Homo sapiens gene names (unchecked): NNT, IDH1, IDH2

Caption: A schematic of metabolic intermediate labeling from 13C glutamine. 13C glutamine is either oxidized through the TCA cycle generating M4 or M2 carbons (black circles), or it undergoes reductive carboxylation into M5 citrate, producing M3 oxaloacetate (OAA), malate, aspartate, and fumarate (red circles).
Paper: Reductive carboxylation is a major metabolic pathway in the retinal pigment epithelium. Jianhai Du, et al. Proc Natl Acad Sci U S A. 2016 Dec 20;113(51):14710-14715. PMC5187684, F1
Pathway figure: A schematic of metabolic intermediate labeling from 13C glutamine
